PIH1 (SGD:S000001076)
Organism: Saccharomyces cerevisiae S288C
Type: Gene Ontology causal activity model

Annotated activities:
- PIH1 acts in box C/D snoRNP assembly [PMID 18268103]
- PIH1 acts in rRNA processing [PMID 15670595]
- PIH1 acts in protein folding [PMID 15766533]
- PIH1 acts in regulation of cell size [PMID 12089449]
- PIH1 has protein binding; input RPN8 [PMID 27053109]
Other statements:
- PIH1 (located in cytoplasm) [PMID 14562095]
- PIH1 (located in nucleus) [PMID 14562095]
- PIH1 (part of R2TP complex) [PMID 18268103]